Organism: Bos taurus
Type: enzyme
General function: Involved in hydrolase activity, acting on carbon-nitrog

Associated metabolites
Zinc

Protein: APOBEC3Z1 (gene APOBEC3Z1, UniProt B7T153, BMDBP02453)